Organism: Homo sapiens
Source: TCDB, family

Members (4):
- SIAH1, SIAH2, TRAF4, TRIM3

Category: SIAH1 E3 ubiquitin-protein ligase (SIAH1)